AT5G01200 regulon
Arabidopsis thaliana, AGRIS AtRegNet

Regulator gene: Duplicated homeodomain-like superfamily protein

Targets (1):
- PHB (AT2G34710), Homeobox-leucine zipper family protein / lipid-binding START domain-containing protein: direct, Taylor-Teeples et al. 2014, PMID 25533953
